# Monocrotophos
KEGG compound C18663

Properties
* Formula: C7H14NO5P
* Exact mass: 223.0610
* Mol weight: 223.16

Classification
* Pesticides > Pesticides > Insecticides > Organophosphorus insecticides

Cross-references
* CAS: 6923-22-4
* PubChem: 124489337
